Organism: Homo sapiens

Steps in order:

Reaction 1: CO2 + ammonia + 2 ATP + H2O → carbamoyl-phosphate + 2 ADP + phosphate + 2 H+
CPSI synthesises carbamoyl phosphate in three steps: bicarbonate phosphorylation by ATP, carbamate synthesis from carboxyphosphate and ammonia, and carbamate phosphorylation by ATP.
Inputs: ammonia + 2 ATP + H2O + CO2
Outputs: carbamoyl-phosphate + 2 ADP + 2 H+ + phosphate
Compartment: cytosol
Enzyme or catalyst: Carbamoyl-phosphate synthase [ammonia], mitochondrial (CPS1) [mitochondrial matrix]; activated by Mg2+; activated by N-acetyl-L-glutamate (EC 6.3.4.16)
PMID: 7248316, 6249820
Followed by: step 2

Reaction 2: L-ornithine + carbamoyl-phosphate → L-citrulline + phosphate + H+
Inputs: carbamoyl-phosphate + L-ornithine
Outputs: H+ + phosphate + L-citrulline
Reversible.
Compartment: cytosol
Enzyme or catalyst: OTCase [cytoplasm] | OTCase; inhibited by Zn2+; inhibited by dithiothreitol; inhibited by L-2-aminopentanoate; activated by 2-mercaptoethanol (EC 2.1.3.3)
Where:
  OTCase (as a complex) = complex of 3 OTCase
  L-2-aminopentanoate = L-2-aminopentanoic acid
  2-mercaptoethanol = mercaptoethanol
PMID: 3782067, 893420
Followed by: step 3

Reaction 3: L-aspartate + L-citrulline + ATP ↔ L-arginino-succinate + AMP + diphosphate + H+
Inputs: ATP + asp + L-citrulline
Outputs: diphosphate + L-arginino-succinate + H+ + AMP
Reversible.
Compartment: cytosol
Enzyme or catalyst: argininosuccinate synthase | argininosuccinate synthase; activated by Mg2+ | Argininosuccinate synthase (ASS1) [cytoplasm] (EC 6.3.4.5)
Where:
  L-arginino-succinate = (N(omega)-L-arginino)succinic acid
  argininosuccinate synthase = complex of 4 Argininosuccinate synthase (ASS1)
PMID: 6766737, 518841
Followed by: step 4

Reaction 4: L-arginino-succinate ↔ L-arginine + fumarate
Inputs: L-arginino-succinate
Outputs: fumarate + arg
Reversible.
Compartment: cytosol
Enzyme or catalyst: ASAL (ASL) [cytoplasm] | ASAL | argininosuccinate lyase (HS12378-MONOMER) (EC 4.3.2.1)
Where:
  ASAL = complex of 4 ASAL (ASL)
PMID: 6784763
Followed by: step 5

Reaction 5: L-arginine + H2O → urea + L-ornithine
Inputs: H2O + arg
Outputs: L-ornithine + urea
Compartment: cytosol
Enzyme or catalyst: arginase type 2 with cofactor Mn2+; inhibited by pro; inhibited by leu; inhibited by borate; inhibited by val; inhibited by ile; inhibited by L-2-aminopentanoate; inhibited by L-citrulline | Arginase-2, mitochondrial (ARG2) [mitochondrion] | Arginase-1 (ARG1) [cytoplasm] | arginase type 1; inhibited by D-octopine; inhibited by L-canavanine; inhibited by lys; activated by L-ornithine; activated by Mn2+; inhibited by homoarginine; inhibited by L-arginino-succinate (EC 3.5.3.1)
Where:
  arginase type 2 = complex of 3 Arginase-2, mitochondrial (ARG2)
  borate = boric acid
  arginase type 1 = complex of 3 Arginase-1 (ARG1)
  homoarginine = L-homoarginine
PMID: 16128822, 11370664, 2515788, 2241902
Followed by: step 2

Genes (8): ARG1, ARG2, ASL, ASS1, CPS1, HS12378-MONOMER, OTC, argininosuccinate synthase

Name of the pathway: urea cycle
HumanCyc (Pathway Commons 12) PWY-4984